Pathways of 5-HT and leptin affecting bone homeostasis
The Role of Intestinal Flora in the Regulation of Bone Homeostasis. Chengxiang Li, et al. Front Cell Infect Microbiol. 2021;11:579323. PMC7994858, F5

Pathways of 5-HT and leptin affecting bone homeostasis. 1) Intestinal-derived 5-HT activates Htr1b on osteoblast progenitor cells and regulates its proliferation via Htr1b/PKA/CREB/cyclins signaling pathway. 2) Brain 5-HT promotes bone formation by acting on Htr2c to reduce the sympathetic activity. 3) Leptin has a direct anabolic effect on osteoblast lines. 4) Leptin decreases the production of brain 5-HT. 5) Leptin increases the levels of estrogen, cortisol, IGF-1 and PTH, thus promoting bone formation.

Text mining of the figure suggests these Homo sapiens genes: PTH, IGF1, PRKACG, PRKAR1A, PRKAR2A, PRKAR2B, PRKACA, PRKACB, PRKAR1B
